Drug: Calcium pantothenate (JP18/USP/INN)
KEGG drug D01082
Also called: Calpan (TN)

[Properties]
- Formula: (C9H16NO5)2. Ca
- Exact mass: 476.1683
- Mol weight: 476.53

[Efficacy]
- Supplement (pantothenic acid)

[Classification]
- Anatomical Therapeutic Chemical (ATC) classification > A ALIMENTARY TRACT AND METABOLISM > A11 VITAMINS > A11H OTHER PLAIN VITAMIN PREPARATIONS > A11HA Other plain vitamin preparations > A11HA31 Calcium pantothenate
- Anatomical Therapeutic Chemical (ATC) classification > D DERMATOLOGICALS > D03 PREPARATIONS FOR TREATMENT OF WOUNDS AND ULCERS > D03A CICATRIZANTS > D03AX Other cicatrizants > D03AX04 Calcium pantothenate
- Classification of Japanese OTC drugs > Nourishing tonics and health supplements > 45 Protein and amino acid based drugs
- Risk category of Japanese OTC drugs > Third-class OTC drugs > Inorganic and organic chemicals > Pantothenic acid
- Drugs listed in the Japanese Pharmacopoeia > Chemicals

[Comment]
- Same as: C12276
- ATC code: A11HA31 D03AX04
- Chemical structure group: DG00133
- Product (mixture): D04909<JP> D08830<JP>

[Cross-references]
- CAS: 137-08-6
- PubChem: 7848145
- LigandBox: D01082
- NIKKAJI: J3.266B
